Drosophila Wingless/Wnt signaling pathway ( Drosophila Wingless/Wnt signaling pathway Diagram )

Organism: Drosophila melanogaster
Source: INOH (Pathway Commons 12) MI0033148; GO: Wnt signaling pathway (GO:0016055)

PMID: 15473860

Sub-pathways:
- Wnt secretory pathway (Drosophila) ( Drosophila Wingless/Wnt signaling pathway Diagram ) (followed by: )
- Signaling with Wnt (Drosophila) ( Drosophila Wingless/Wnt signaling pathway Diagram )
- Signaling without Wnt (Drosophila) ( Drosophila Wingless/Wnt signaling pathway Diagram )

Steps, following the curated links (steps without a link are placed after those that make their inputs):

(1) Binding
Inputs: Wg {palmitoylated} [extracellular] + Dally [integral component of plasma membrane]
Outputs: Wg:Dally [plasma membrane]
Where:
  Dally: any of HSPG2, SDC3, SDC4, GPC1, GPC4, CD44, SDC1, AGRN, SDC2
  Wg:Dally = complex of Wg {palmitoylated}, Dally
PMID: 10421371

(2) Translocation
Inputs: Arrow [endoplasmic reticulum]
Outputs: Arrow [integral component of plasma membrane]
Regulated by: Boca [endoplasmic reticulum]
PMID: 12581524

Members (sub-pathways included) (13): Apc, Axn, SkpA, arm, arr, boca, dsh, fz2, pan, por, sgg, slmb, wg
Homo sapiens genes: AGRN, CD44, CUL1, GPC1, GPC4, HSPG2, IGS_0000037, IMR_0000971, IMR_0001981, IMR_0003029, SDC1, SDC2, SDC3, SDC4, TLE1, TLE2, TLE3, TLE4